Automatic matches of the figure's words to Homo sapiens gene names (unchecked): PPP2R3C, AGR2, IGBP1, RPL38, AGA, TXNDC12, NBPF10, MPG, CD58, AGR3, NBPF15, MMUT

Caption: Alchemical workflow used to predict free energy changes of SOD1 mutations, (a) Each amino acid residue that was mutated is shown in spheres and colored based on the distance from the dimer interface. (b) Residues are colored based on the distance to residue His63, which forms the double‐deprotonated histidine bridge between the Cu2+ and Zn2+ ions. (c) Mutated residues are colored based on the distance to residue Cys146, which forms the disulfide bond. (d) Example thermodynamic cycle used to estimate ΔΔG values. See Figure for other thermodynamic cycles. (e) 500 ns equilibrium trajectories of both wild‐type (blue) and mutant (red) SOD1 were generated. Every 1 ns in each trajectory, a snapshot structure is extracted and used to start a 50 ps non‐equilibrium ''morphing'' simulation. The work values of all forward and reverse morphing simulations are used to calculate ΔG4 (gold). (f) Hybrid residues, where both wild‐type (blue) and mutant (red) sidechains are included, are built into snapshots from equilibrium trajectories to start non‐equilibrium trajectories
Paper: Free energy calculations of ALS‐causing SOD1 mutants reveal common perturbations to stability and dynamics along the maturation pathway. Nicholas G. M. Wells, et al. Protein Sci. 2021 Sep;30(9):1804-1817. PMC8376412, F1
Pathway figure: Free energy calculations of ALS‐causing SOD1 mutants reveal common perturbations to stability and dynamics along the maturation pathway
